catecholamine biosynthesis

Organism: Mus musculus
Source: MouseCyc (gene list; steps from MetaCyc)

Identifier: PWY66-301
Synonyms: dopamine biosynthesis; noradrenaline biosynthesis; adrenaline biosynthesis
Pathway class: Hormone, Neurotransmitter, and Signaling Molecule Biosynthesis
Expected taxonomic range: Metazoa

Reactions in order:
1. 5,6,7,8-tetrahydrobiopterin + L-tyrosine + dioxygen => L-dopa + 4a-hydroxy-L-erythro-5,6,7,8-tetrahydrobiopterin (EC 1.14.16.2; TYROSINE-3-MONOOXYGENASE-RXN)
2. H+ + L-dopa => dopamine + CO2 (EC 4.1.1.28; RXN66-221)
3. dopamine + dioxygen + 2 L-ascorbate + 2 H+ => (R)-noradrenaline + 2 monodehydroascorbate radical + H2O (EC 1.14.17.1; DOPAMINE-BETA-MONOOXYGENASE-RXN)
4. S-adenosyl-L-methionine + (R)-noradrenaline => S-adenosyl-L-homocysteine + (R)-adrenaline (EC 2.1.1.28; RXN66-241)

Genes (6): Ddc, Th, Dbh, Moxd2, Moxd1, Pnmt
